MNXR117790: protein N-terminal methyltransferase

Reaction: S-adenosyl-L-homocysteine + an N terminal N,N-dimethyl-(A/S)PK-[protein] + H(+) = S-adenosyl-L-methionine + an N-terminal-N-methyl-(A/S/P)PK-[protein]
Mass and charge balanced.
Compounds:
- S-adenosyl-L-homocysteine (MNXM1102167; chebi:57856), C14H20N6O5S, charge 0, SMILES NC1=NC=NC2=C1N=CN2[C@@H]1O[C@H](CSCC[C@H]([NH3+])C(=O)[O-])[C@@H](O)[C@H]1O
- an N terminal N,N-dimethyl-(A/S)PK-[protein] (MNXM19912; metacycM:NN-dimethyl-terminal-XPK), C16H30N4O3*2, charge 2, SMILES [*]C[C@@H](C(=O)N1CCC[C@H]1C(=O)N[C@@H](CCCC[NH3+])C([*])=O)[NH+](C)C
- H(+) (MNXM1; mnx:PROTON), H, charge 1, SMILES [H+]
- S-adenosyl-L-methionine (MNXM1363767; chebi:59789), C15H23N6O5S, charge 1, SMILES C[S+](CC[C@H]([NH3+])C(=O)[O-])C[C@H]1O[C@@H](N2C=NC3=C2N=CN=C3N)[C@H](O)[C@@H]1O
- an N-terminal-N-methyl-(A/S/P)PK-[protein] (MNXM727448; metacycM:N-methyl-N-terminal-APS-PK-protein), C15H28N4O3*2, charge 2, SMILES [*]C[C@H]([NH2+]C)C(=O)N1CCC[C@H]1C(=O)N[C@@H](CCCC[NH3+])C([*])=O

The same reaction in each source database:
- MetaCyc RXN-12890 (protein N-terminal methyltransferase): S-adenosyl-L-methionine + an N terminal N-methyl-(A/S)PK-[protein] => S-adenosyl-L-homocysteine + an N terminal N,N-dimethyl-(A/S)PK-[protein] + H+
